EC 4.1.2.27: sphinganine-1-phosphate aldolase (BRENDA) (part 1 of 4)
Reaction: sphinganine 1-phosphate = Phosphoethanolamine + palmitaldehyde
Class: Lyases > Carbon-carbon lyases > Aldehyde-lyases
Synonyms: aldolase, dihydrosphingosine 1-phosphate, Dihydrosphingosine 1-phosphate aldolase, sphinganine-1-phosphate-alkanal-lyase, sphinganine 1-phosphate lyase, sphinganine-1-phosphate aldolase, sphingosine-phosphate lyase, sphingosine-1-phosphate lyase, SPL, S1P lyase, S-1-P-lyase, sphingosine 1-phosphate lyase, sphingosine phosphate lyase, S1P-lyase, sphinganine-1-phosphate lyase, Dpl1p, dihydrosphingosine phosphate lyase, Dpl1, S1PL, Sgpl1, S1PL2021, SPL1, LegS2
KEGG pathways: Sphingolipid metabolism
MetaCyc pathways: ceramide and sphingolipid recycling and degradation (yeast); sphingosine and sphingosine-1-phosphate metabolism
BRENDA pathways: sphingosine metabolism

Stoffel, W.; Lekim, D; Stich, G. Distribution and properties of dihydrosphingosine-1-phosphate aldolase (Sphinganine-1-phosphate alkanal-lyase) (1969), Hoppe-Seyler's Z. Physiol. Chem., 350, 1233-1241.
Organisms: Bos taurus, Rattus norvegicus, Sus scrofa, Wickerhamomyces ciferrii
Protein: yeast [Wickerhamomyces ciferrii]
Reaction and mechanism: Sphinganine 1-phosphate = phosphoethanolamine + palmitaldehyde (irreversible reaction) [Rattus norvegicus]; Sphinganine 1-phosphate = phosphoethanolamine + palmitaldehyde (pyridoxal phosphate dependent catalysis) [Rattus norvegicus]
Natural substrates and products: metabolic relationship between substrates and products of biosynthesis and degradation of sphingosine bases [Rattus norvegicus]
Substrates and products: 4D-Hydroxysphinganine 1-phosphate -> Phosphoethanolamine + 2-hydroxyhexadecanal [Rattus norvegicus, Wickerhamomyces ciferrii]; sphinganine 1-phosphate -> phosphoethanolamine + palmitaldehyde (dihydrosphingosine-1-phosphate) [Rattus norvegicus, Sus scrofa, Bos taurus, Wickerhamomyces ciferrii]; sphinganine 1-phosphate -> phosphoethanolamine + palmitaldehyde (erythro-DL-dihydrosphingosine 1-phosphate) [Rattus norvegicus]; sphinganine 1-phosphate -> phosphoethanolamine + palmitaldehyde (threo-dihydrosphingosine 1-phosphate) [Rattus norvegicus]
Cofactors: pyridoxal 5'-phosphate [Rattus norvegicus]
Metals and ions: F- (NaF required to inhibit phosphatases which rapidly hydrolyse the substrate sphinganine 1-phosphate and the coenzyme pyridoxal phosphate) [Rattus norvegicus]
Inhibitors (-): Deoxypyridoxine phosphate (50% inhibition at a concentration of 1.5 mM) [Rattus norvegicus]; iodoacetamide (complete inhibition) [Rattus norvegicus]; N-ethylmaleimide (complete inhibition) [Rattus norvegicus]; p-chloromercuribenzoate (complete inhibition) [Rattus norvegicus]
Ki: 1.5 mM for Deoxypyridoxine phosphate [Rattus norvegicus]
Localisation: endoplasmic reticulum (membrane-bound enzyme) [Rattus norvegicus, Sus scrofa, Bos taurus, Wickerhamomyces ciferrii]; microsome [Sus scrofa, Bos taurus]; microsome (highest enzyme activity) [Rattus norvegicus, Wickerhamomyces ciferrii]; mitochondrial inner membrane (inner mitochondrial membrane possesses the highest activity) [Rattus norvegicus]; mitochondrial inner membrane (membrane-bound) [Rattus norvegicus, Sus scrofa, Bos taurus, Wickerhamomyces ciferrii]
Source tissue: brain [Rattus norvegicus]; heart [Rattus norvegicus]; kidney [Rattus norvegicus, Sus scrofa]; liver [Rattus norvegicus, Sus scrofa, Bos taurus]; lung [Rattus norvegicus]; muscle [Rattus norvegicus]; spleen [Rattus norvegicus]
pH optimum: 7.4-7.6 [Rattus norvegicus]
Temperature optimum: 37 °C (assay at) [Rattus norvegicus]
Stability: stable towards Triton X-100 and no significant inhibition of the enzyme is observed up to a concentration of 15 mg/ml [Rattus norvegicus]

Shimojo, T.; Akino, T.; Miura, Y.; Schroepfer, G.J Shingolipid base metabolism (1976), J. Biol. Chem., 251, 4448-4457.
Organisms: Rattus norvegicus
Protein: Sprague-Dawley rat
Reaction and mechanism: Sphinganine 1-phosphate = phosphoethanolamine + palmitaldehyde (possible reaction mechanism for the enzyme)
Substrates and products: sphinganine 1-phosphate -> phosphoethanolamine + palmitaldehyde (D-erythro-(2S,3R)-sphinganine 1-phosphate)
Cofactors: pyridoxal 5'-phosphate
Inhibitors (-): bisulfite; cysteine; Semicarbazide
Localisation: microsome
Source tissue: liver

Shimojo, T; Schroepfer, Jr., G.J. Sphingolipid base metabolism Sphinganine-1-phosphate lyase: Identification of ethanolamine 1-phosphate as product (1976), Biochim. Biophys. Acta, 431, 433-446.
Organisms: Rattus norvegicus
Substrates and products: phosphoethanolamine is characterized by various forms of chromatography; sphinganine 1-phosphate -> phosphoethanolamine + palmitaldehyde (erythro-sphinganine 1-phosphate)
Cofactors: pyridoxal 5'-phosphate
Localisation: microsome
Source tissue: liver

Stoffel, W.; Grol, M. Chemistry and biochemistry of 1-desoxysphinganine 1-phosphonate (dihydrosphingosine-1-phosphonate) (1974), Chem. Phys. Lipids, 13, 372-388.
Organisms: Rattus norvegicus, Tetrahymena pyriformis
Reaction and mechanism: Sphinganine 1-phosphate = phosphoethanolamine + palmitaldehyde (possible reaction mechanism for the enzyme) [Rattus norvegicus]
Substrates and products: Dihydrosphingosine 1-phosphonate -> Aminoethylphosphonate + palmidaldehyde (1-deoxysphinganine 1-phosphonate) [Rattus norvegicus]; eicosadihydrosphingosine 1-phosphate + H2O -> hexadecanal + 2-(icosanoylamino)ethyl phosphate [Rattus norvegicus]; sphinganine 1-phosphate -> phosphoethanolamine + palmitaldehyde [Rattus norvegicus]
Cofactors: pyridoxal 5'-phosphate [Rattus norvegicus, Tetrahymena pyriformis]
Inhibitors (-): deoxysphinganine 1-phosphonate (competitive) [Rattus norvegicus]
KM: 0.016 mM for sphinganine 1-phosphate [Rattus norvegicus]; 0.016 mM for deoxysphinganine 1-phosphonate [Rattus norvegicus]
Localisation: microsome [Rattus norvegicus]
Source tissue: liver [Rattus norvegicus]

Stoffel, W.; Assmann, G. Degradation in vitro of phytosphingosine (4D-Hydroxysphinganine) (1972), Hoppe-Seyler's Z. Physiol. Chem., 353, 965-970.
Organisms: Rattus norvegicus
Reaction and mechanism: Sphinganine 1-phosphate = phosphoethanolamine + palmitaldehyde (possible reaction mechanism for the enzyme)
Substrates and products: 4D-Hydroxysphinganine 1-phosphate -> Phosphoethanolamine + 2-hydroxyhexadecanal; sphinganine 1-phosphate -> phosphoethanolamine + palmitaldehyde; sphingosine 1-phosphate -> phosphoethanolamine + palmitaldehyde (4t-sphingosine 1-phosphate)
Cofactors: pyridoxal 5'-phosphate (pyridoxal 5'-phosphate-dependent enzyme)
Metals and ions: F-
Localisation: microsome
Source tissue: liver

Akino, T.; Shimojo, Y.; Schroepfer, Jr., G.J. Stereospecificity of proton uptake in the enzymatic conversion of sphinganine 1-phosphate to ethanolamine 1-phosphate (1974), J. Am. Chem. Soc., 96, 939-940.
Organisms: Rattus norvegicus
Reaction and mechanism: Sphinganine 1-phosphate = phosphoethanolamine + palmitaldehyde (possible reaction mechanism for the enzyme); Sphinganine 1-phosphate = phosphoethanolamine + palmitaldehyde (enzyme-catalyzed conversion of (2S,3R)-sphinganine 1-phosphate to ethanolamine 1-phosphate involves the stereospecific incorporation of one atom of solvent hydrogen at carbon atom 2 of the latter compound)
Substrates and products: sphinganine 1-phosphate -> phosphoethanolamine + palmitaldehyde (D-erythro-(2S,3R)-sphinganine 1-phosphate)
Localisation: microsome
Source tissue: liver

Van Veldhoven, P.P.; Mannaerts, G.P Subcellular localisation and membrane topology of sphingosine-1-phosphate lyase in rat liver (1991), J. Biol. Chem., 266, 12502-12507.
Organisms: Rattus norvegicus
Natural substrates and products: enzyme is responsible for the ultimate step in sphingolipid breakdown, converting phosphorylated long chain bases into ethanolamine phosphate and fatty aldehyde
Substrates and products: D-(+)-erythro-dihydrosphingosine 1-phosphate -> ?; Dihydrosphingosine 1-phosphonate -> Aminoethylphosphonate + palmidaldehyde; phytosphingosine 1-phosphate -> ?; sphinganine 1-phosphate -> phosphoethanolamine + palmitaldehyde (D(+)-erythro-dihydrosphingosine-1-phosphate); sphinganine 1-phosphate -> phosphoethanolamine + palmitaldehyde (dihydrosphingosine-1-phosphate)
Inhibitors (-): chymotrypsin; Subtilisin; Thermolysin; Trypsin
KM: 0.009 mM for D-(+)-erythro-dihydrosphingosine 1-phosphate (liver enzyme)
Localisation: microsome (highest enzyme activity)
Source tissue: liver

Van Veldhoven, P.P. Sphingosine-phosphate lyase (1993), Adv. Lipid Res., 26, 69-98.
Organisms: Canis lupus familiaris, Cavia porcellus, Homo sapiens, Platyrrhini, Rattus norvegicus, Sus scrofa, Tetrahymena pyriformis, Mus musculus
Protein: Swiss mouse [Mus musculus]
Reaction and mechanism: Sphinganine 1-phosphate = phosphoethanolamine + palmitaldehyde (enzyme has been classified within the group of carbon-carbon lyases a subclass of aldehyde-lyases (Enzyme Nomenclature 1984)) [Cavia porcellus, Mus musculus, Homo sapiens, Rattus norvegicus, Sus scrofa, Tetrahymena pyriformis, Canis lupus familiaris, Platyrrhini]
Natural substrates and products: metabolic pathways of the enzyme substrates [Cavia porcellus, Mus musculus, Homo sapiens, Rattus norvegicus, Sus scrofa, Tetrahymena pyriformis, Canis lupus familiaris, Platyrrhini]
Substrates and products: sphingosine 1-phosphate -> phosphoethanolamine + palmitaldehyde (sphingenine-phosphate) [Cavia porcellus, Mus musculus, Homo sapiens, Rattus norvegicus, Sus scrofa, Tetrahymena pyriformis, Canis lupus familiaris, Platyrrhini]
Cofactors: pyridoxal 5'-phosphate [Mus musculus, Rattus norvegicus, Tetrahymena pyriformis]
Inhibitors (-): 2D,3L-sphinganine-phosphate (competitive) [Tetrahymena pyriformis]; enzyme is sensitive toward neutral detergents [Rattus norvegicus]
KM: 0.11 mM for sphinganine-phosphate [Tetrahymena pyriformis]
Specific activity: overview [Cavia porcellus, Mus musculus, Homo sapiens, Rattus norvegicus, Sus scrofa, Tetrahymena pyriformis, Canis lupus familiaris, Platyrrhini]
Localisation: microsome [Sus scrofa]; microsome (highest enzyme activity) [Rattus norvegicus]
Source tissue: 3T3-L1 cell (CL 173 (ATCC)) [Mus musculus]; A7r5 cell (CRL 1444 (ATCC)) [Rattus norvegicus]; BC3H1 cell (CRL 1443 (ATCC)) [Mus musculus]; brain [Mus musculus, Rattus norvegicus]; C2C12 cell (CRL 1772 (ATCC)) [Mus musculus]; cerebellum [Rattus norvegicus]; embryonic fibroblast cell line (CCL92 (ATCC)) [Mus musculus]; fibroblast [Homo sapiens]; harderian gland [Rattus norvegicus]; heart [Mus musculus, Rattus norvegicus]; HeLa cell (CCL2 (ATCC)) [Homo sapiens]; Hep-G2 cell (HB 8065 (ATTC)) [Homo sapiens]; intestinal mucosa [Cavia porcellus]; kidney [Mus musculus, Rattus norvegicus, Sus scrofa, Canis lupus familiaris]; liver [Mus musculus, Rattus norvegicus, Sus scrofa]; LLC-PK1 cell (CRL 1392 (ATCC)) [Sus scrofa]; lung [Mus musculus, Rattus norvegicus]; MDCK cell (CCL 34 (ATCC)) [Canis lupus familiaris]; muscle (skeletal muscle) [Rattus norvegicus]; pancreas [Rattus norvegicus]; skeletal muscle [Rattus norvegicus]; spinal cord [Rattus norvegicus]; spleen [Rattus norvegicus]; telencephalon [Rattus norvegicus]; testis [Rattus norvegicus]
Stability: embedded in its lipid environment liver enzyme is quite stable [Rattus norvegicus]
Storage: -20°C, liver enzyme loses 25% of activity for up to 2 month [Rattus norvegicus]; -20°C, lyophilized microsomal preparations retain their full activity [Rattus norvegicus]; -80°C, liver enzyme loses 10-15% of activity for up to 2 months [Rattus norvegicus]

Van Veldhoven, P.P.; Mannaerts, G.P. Sphinganine 1-phosphate metabolism in cultured skin fibroblasts: evidence for the existence of a sphingosine phosphatase (1994), Biochem. J., 299, 597-601.
Organisms: Canis lupus familiaris, Homo sapiens
Source tissue: fibroblast skin [Homo sapiens]; kidney [Canis lupus familiaris]
Organism: Madin-Darby dog []

Saba, J.D.; Nara, F.; Bielawska, A.; Garrett, S.; Hannun, Y.A. The BST1 gene of Saccharomyces cerevisiae is the sphingosine-1-phosphate lyase (1997), J. Biol. Chem., 272, 26087-26090.
Organisms: Saccharomyces cerevisiae
Reaction and mechanism: Sphinganine 1-phosphate = phosphoethanolamine + palmitaldehyde (enzyme is stereospecific for the D-erythro sphingoid base)
Natural substrates and products: enzyme catalyzes a rate-limiting step in sphingolipid catabolism
Substrates and products: sphinganine 1-phosphate -> phosphoethanolamine + palmitaldehyde (D(+)-erythro-dihydrosphingosine-1-phosphate)
Cofactors: pyridoxal 5'-phosphate (pyridoxal 5'-phosphate-dependent enzyme)
Molecular weight: 65520 Da (calculation from sequence of genomic DNA)
Cloning: gene BST1

Zhou, J.; Saba, J.D. Identification of the first mammalian sphingosine phosphate lyase gene and its functional expression in yeast (1998), Biochem. Biophys. Res. Commun., 242, 502-507.
Organisms: Mus musculus
Protein: Sgpl1 (Q8R0X7) (Mus musculus)
Substrates and products: sphinganine 1-phosphate -> phosphoethanolamine + palmitaldehyde (dihydrosphingosine-1-phosphate)
Cofactors: pyridoxal 5'-phosphate (pyridoxal 5'-phosphate-dependent enzyme)
Source tissue: brain; heart; kidney; liver; lung
Molecular weight: 63710 Da (calculation from cDNA nucleotide sequence)
Cloning: cDNA overexpressed in yeast strain-deltabst1

Van Veldhoven, P.P.; Gijsbers, S.; Mannaerts, G.P.; Vermeesch, J.R.; Brys, V. Human sphingosine-1-phosphate lyase: cDNA cloning, functional expression studies and mapping to chromosome 10q221 (2000), Biochim. Biophys. Acta, 1487, 128-134.
Organisms: Homo sapiens
Protein: SGPL1 (O95470)
Substrates and products: sphinganine 1-phosphate -> phosphoethanolamine + palmitaldehyde
Variants: C218G (reduced enzyme activity); C317S (reduced enzyme activity)
Molecular weight: 63490 Da (calculated from amino acid sequence)

Li, G.; Foote, C.; Alexander, S.; Alexander, H. Sphingosine-1-phosphate lyase has a central role in the development of Dictyostelium discoideum (2001), Development, 128, 3473-3483.
Organisms: Dictyostelium discoideum
Protein: sglA (Q54RV9)
Natural substrates and products: sphingosine 1-phosphate => phosphoethanolamine + palmitaldehyde (pathway of sphingomyelin degradation, sphingosine 1-phosphate is an important element of signal transduction pathways that regulate cell proliferation and cell death)
Substrates and products: sphingosine 1-phosphate -> phosphoethanolamine + hexadecanal
Names used: S-1-P-lyase; sphingosine-1-phosphate lyase

Kihara, A.; Ikeda, M.; Kariya, Y.; Lee, E.Y.; Lee, Y.M.; Igarashi, Y. Sphingosine-1-phosphate lyase is involved in the differentiation of F9 embryonal carcinoma cells to primitive endoderm (2003), J. Biol. Chem., 278, 14578-14585.
Organisms: Mus musculus
Substrates and products: no substrate: sphinganine; sphinganine 1-phosphate -> phosphoethanolamine + palmitaldehyde
Cofactors: pyridoxal 5'-phosphate
Source tissue: F9-EC cell (embryonal carcinoma cell); primitive endoderm (higher enzyme activity than in F9 EC cells)
Names used: S1P lyase

Mendel, J.; Heinecke, K.; Fyrst, H.; Saba, J.D. Sphingosine phosphate lyase expression is essential for normal development in Caenorhabditis elegans (2003), J. Biol. Chem., 278, 22341-22349.
Organisms: Caenorhabditis elegans
Natural substrates and products: critical role in maintenance of intestinal integrity and normal reproduction
Source tissue: head (weak expression); intestine; no expression in gonad, body wall muscle, pharynx, vulva and epidermis
Cloning: fusion protein with green fluorescence protein, expressed in Saccharomyces cerevisiae

Reiss, U.; Oskouian, B.; Zhou, J.; Gupta, V.; Sooriyakumaran, P.; Kelly, S.; Wang, E.; Merrill, A.H., Jr.; Saba, J.D. Sphingosine-phosphate lyase enhances stress-induced ceramide generation and apoptosis (2004), J. Biol. Chem., 279, 1281-1290.
Organisms: Homo sapiens
Protein: SGPL1 (O95470)
Natural substrates and products: role in ceramide metabolism and cell fate
Substrates and products: sphingosine 1-phosphate => phosphoethanolamine + palmitaldehyde
Localisation: endoplasmic reticulum
Molecular weight: 63480 Da (calculated from amino acid sequence)
Temperature optimum: 37 °C (assay at)
Cloning: fusion protein with green fluorescence protein, expressed in HEK293 cells

Van Veldhoven, P.P. Sphingosine-1-phosphate lyase (2000), Methods Enzymol., 311, 244-254.
Organisms: Homo sapiens, Mammalia, Mus musculus, Rattus norvegicus, Tetrahymena pyriformis
Reaction and mechanism: Sphinganine 1-phosphate = phosphoethanolamine + palmitaldehyde (mechanism) [Mammalia]
Natural substrates and products: acts on 1-phosphorylated derivatives of sphingoid bases, products are an aliphatic fatty aldehyde and phosphoethanolamine [Mammalia]
Substrates and products: acts on 1-phosphorylated derivatives of sphingoid bases, products are an aliphatic fatty aldehyde and phosphoethanolamine [Mus musculus, Homo sapiens]; sphinganine 1-phosphate -> phosphoethanolamine + palmitaldehyde [Rattus norvegicus, Tetrahymena pyriformis]
Inhibitors (-): 2-vinyl sphinganine phosphate (50% inhibition at 0.0024 mM) [Rattus norvegicus]; 4-chloromercuribenzoate (alkylates a cysteine residue) [Mammalia]; Ca2+ (potent inhibitor) [Mammalia]; cyanide (inhibits) [Mammalia]; deoxypyridoxin phosphate (inhibits) [Mammalia]; iodoacetamide (alkylates a cysteine residue) [Mammalia]; N,N-dimethyldodecylamine N-oxide (50% inhibition at 0.05 mM) [Mammalia]; N-ethylmaleimide (alkylates a cysteine residue) [Mammalia]; Semicarbazide (inhibits) [Mammalia]; sphinganine 1-phosphonate (competitive inhibitor) [Rattus norvegicus]; sphinganine phosphate (2D,3L-isomer is a competitive inhibitor, but 2L,3L-isomer does not influence the enzyme) [Tetrahymena pyriformis]; Zn2+ (potent inhibitor) [Mammalia]
Ki: 0.005 mM for sphinganine 1-phosphonate [Rattus norvegicus]; 0.0097 mM for sphinganine phosphate (2D,3L-isomer) [Tetrahymena pyriformis]
KM: 0.009-0.016 mM for sphinganine 1-phosphate [Rattus norvegicus]; 0.11 mM for sphinganine 1-phosphate [Tetrahymena pyriformis]
Localisation: endoplasmic reticulum (catalytic site faces the cytosol) [Mammalia]; microsome [Rattus norvegicus]
Source tissue: liver [Rattus norvegicus]; no activity in platelets [Mammalia]
Molecular weight: 61000-65000 Da (SDS-PAGE) [Homo sapiens, Mus musculus]
pH optimum: 7.4 (assay at) [Mammalia]
Storage: -80°C, activity is well preserved in tissues or cells [Mammalia]

Ikeda, M.; Kihara, A.; Igarashi, Y. Sphingosine-1-phosphate lyase SPL is an endoplasmic reticulum-resident, integral membrane protein with the pyridoxal 5'-phosphate binding domain exposed to the cytosol (2004), Biochem. Biophys. Res. Commun., 325, 338-343.
Organisms: Mus musculus
Protein: recombinant enzyme with N-terminal HA-tag
Cofactors: pyridoxal 5'-phosphate
Localisation: endoplasmic reticulum (the large hydrophilic domain containing the active site is facing the cytosol)
Source tissue: heart (mRNA expression is temporally regulated during embryonal development); liver (mRNA expression is temporally regulated during embryonal development)

Ikeda, M.; Kihara, A.; Kariya, Y.; Lee, Y.M.; Igarashi, Y. Sphingolipid-to-glycerophospholipid conversion in SPL-null cells implies the existence of an alternative isozyme (2005), Biochem. Biophys. Res. Commun., 329, 474-479.
Organisms: Mus musculus
Variants: enzyme null mutant, exhibits dihydrosphingosine-1-phosphate lyase activity
Organism: expression in F9-2 cell

Bandhuvula, P.; Tam, Y.Y.; Oskouian, B.; Saba, J.D. The immune modulator FTY720 inhibits sphingosine-1-phosphate lyase activity (2005), J. Biol. Chem., 280, 33697-33700.
Organisms: Homo sapiens, Mus musculus
Protein: expression in HEK293 cell [Homo sapiens]; female, 4 weeks old [Mus musculus]
Inhibitors (-): FTY720 (in vitro inhibition of enzyme, effects occurring from 300 nM concentrations on, maximal effects at 0.03 mM) [Homo sapiens]; FTY720 (in vivo enzyme inhibition concommitantly with lymphopenia, neither enzyme gene expression nor tissue enzyme protein expression is affected by inhibior) [Mus musculus]; FTY720 phosphate (less potent inhibitor than FTY720, effects only at 0.03 mM) [Homo sapiens]
Source tissue: thymus [Mus musculus]
Application: medicine (some effects of immune modulator FTY720 are due to disruption of sphingosine-1-phosphate metabolism) [Mus musculus, Homo sapiens]
Names used: SPL [Mus musculus, Homo sapiens]

Min, J.; Van Veldhoven, P.P.; Zhang, L.; Hanigan, M.H.; Alexander, H.; Alexander, S. Sphingosine-1-phosphate lyase regulates sensitivity of human cells to select chemotherapy drugs in a p38-dependent manner (2005), Mol. Cancer Res., 3, 287-296.
Organisms: Homo sapiens
Protein: expression in HEK293 or A459 cells
Inhibitors (-): carboplatin (cells overexpressing enzyme show increased sensitivity); cisplatin (cells overexpressing enzyme show increased sensitivity, mediated by death kinase p38); doxorubicin (cells overexpressing enzyme show increased sensitivity); overexpression of enzyme, no change in sensitivity to vincristine, chlorambucil

Kim, D.H.; Lee, Y.S.; Lee, Y.M.; Oh, S.; Yun, Y.P.; Yoo, H.S. Elevation of sphingoid base 1-phosphate as a potential contributor to hepatotoxicity in fumonisin B1-exposed mice (2007), Arch. Pharm. Res., 30, 962-969.
Organisms: Mus musculus
Substrates and products: sphingosine 1-phosphate -> phosphoethanolamine + palmitaldehyde
Cofactors: pyridoxal 5'-phosphate
Inhibitors (-): fumonisin B1 (10 mg/kg inhibits the expression of sphingosine 1-phosphate lyase)
Source tissue: liver
Names used: sphingosine 1-phosphate lyase; SPL

Miyazaki, Y.; Hiraide, M.; Shibuya, H. Molecular cloning of functional genes for high growth-temperature and salt tolerance of the basidiomycete Fomitopsis pinicola isolated in a mangrove forest in Micronesia (2007), Biosci. Biotechnol. Biochem., 71, 273-278.
Organisms: Fomitopsis pinicola, Fomitopsis pinicola 130-2
Substrates and products: sphingosine 1-phosphate -> phosphoethanolamine + palmitaldehyde [Fomitopsis pinicola, Fomitopsis pinicola 130-2]
Names used: sphingosine phosphate lyase [Fomitopsis pinicola]; SPL [Fomitopsis pinicola]

Peest, U.; Sensken, S.C.; Andreani, P.; Haenel, P.; Van Veldhoven, P.P.; Graeler, M.H. S1P-lyase independent clearance of extracellular sphingosine 1-phosphate after dephosphorylation and cellular uptake (2008), J. Cell. Biochem., 104, 756-772.
Organisms: Homo sapiens
Substrates and products: sphingosine 1-phosphate -> phosphoethanolamine + palmitaldehyde
Inhibitors (-): 4-deoxypyridoxine
Source tissue: HTC-4 cell
Names used: S1P-lyase

Niu, Y.; Chen, K.; Wang, J.; Liu, X.; Qin, H.; Zhang, A.; Wang, D. Molecular and functional characterization of sphingosine-1-phosphate lyase homolog from higher plants (2007), J. Integr. Plant Biol., 49, 323-335.
Organisms: Arabidopsis thaliana, Oryza sativa
Protein: DPL1 (Q9C509) (ecotype Col-0) [Arabidopsis thaliana]; cultivar Nipponbare [Oryza sativa]
Substrates and products: sphingosine 1-phosphate -> phosphoethanolamine + palmitaldehyde [Oryza sativa, Arabidopsis thaliana]
Cofactors: pyridoxal 5'-phosphate [Oryza sativa, Arabidopsis thaliana]
Source tissue: flower [Oryza sativa, Arabidopsis thaliana]; leaf [Oryza sativa, Arabidopsis thaliana]; root [Oryza sativa, Arabidopsis thaliana]; silique [Oryza sativa, Arabidopsis thaliana]; stem [Oryza sativa, Arabidopsis thaliana]
Molecular weight: 59480 Da (calculated from amino acid sequence) [Oryza sativa, Arabidopsis thaliana]
Cloning: expressed in Saccharomyces cerevisiae [Oryza sativa, Arabidopsis thaliana]
Names used: sphingosine-1-phosphate lyase [Oryza sativa, Arabidopsis thaliana]; SPL [Oryza sativa, Arabidopsis thaliana]

Bandhuvula, P.; Fyrst, H.; Saba, J.D. A rapid fluorescence assay for sphingosine-1-phosphate lyase enzyme activity (2007), J. Lipid Res., 48, 2769-2778.
Organisms: Homo sapiens, Mus musculus
Substrates and products: Dihydrosphingosine 1-phosphonate -> Aminoethylphosphonate + palmidaldehyde [Mus musculus, Homo sapiens]; phytosphingosine-1-phosphate -> ? [Mus musculus, Homo sapiens]; sphingosine 1-phosphate -> phosphoethanolamine + palmitaldehyde [Mus musculus, Homo sapiens]
Cofactors: pyridoxal 5'-phosphate [Mus musculus, Homo sapiens]
Inhibitors (-): FTY720 (inhibits at 0.03 mM) [Homo sapiens]; Semicarbazide (nonspecific SPL inhibitor, reduces SPL activity in vitro by about 70% at 2 mM) [Homo sapiens]
KM: 0.0146 mM for sphingosine 1-phosphate (in 0.6 mM EDTA, 0.4 mM pyridoxal 5'-phosphate, 3 mM dithiothreitol mM sucrose, 36 mM potassium phosphate buffer, and 36 mM NaF containing 0.08% Triton X-100) [Homo sapiens]; 0.0201 mM for Dihydrosphingosine 1-phosphonate (in 0.6 mM EDTA, 0.4 mM pyridoxal 5'-phosphate, 3 mM dithiothreitol mM sucrose, 36 mM potassium phosphate buffer, and 36 mM NaF containing 0.08% Triton X-100) [Homo sapiens]
Source tissue: 3T3-L1 cell [Mus musculus]; DLD-1 cell [Homo sapiens]; HEK-293 cell [Homo sapiens]; liver [Mus musculus]; thymus [Mus musculus]
Names used: S1P lyase [Mus musculus, Homo sapiens]; sphingosine-1-phosphate lyase [Mus musculus, Homo sapiens]; SPL [Mus musculus, Homo sapiens]

Oskouian, B.; Sooriyakumaran, P.; Borowsky, A.D.; Crans, A.; Dillard-Telm, L.; Tam, Y.Y.; Bandhuvula, P.; Saba, J.D. Sphingosine-1-phosphate lyase potentiates apoptosis via p53- and p38-dependent pathways and is down-regulated in colon cancer (2006), Proc. Natl. Acad. Sci. USA, 103, 17384-17389.
Organisms: Homo sapiens, Mus musculus
Substrates and products: sphingosine 1-phosphate -> phosphoethanolamine + palmitaldehyde [Mus musculus, Homo sapiens]
Cofactors: pyridoxal 5'-phosphate [Mus musculus, Homo sapiens]
Source tissue: breast cancer cell line [Homo sapiens]; colonic cancer cell [Homo sapiens]; HEK-293 cell [Homo sapiens]; intestine [Mus musculus]
Names used: sphingosine-1-phosphate lyase [Mus musculus, Homo sapiens]; SPL [Mus musculus, Homo sapiens]

Bandhuvula, P.; Saba, J.D. Sphingosine-1-phosphate lyase in immunity and cancer: silencing the siren (2007), Trends Mol. Med., 13, 210-217.
Organisms: Caenorhabditis elegans, Dictyostelium discoideum, Drosophila melanogaster, Homo sapiens, Leishmania major, Mus musculus, Rattus norvegicus
Substrates and products: sphingosine 1-phosphate => phosphoethanolamine + palmitaldehyde [Drosophila melanogaster, Mus musculus, Rattus norvegicus, Dictyostelium discoideum, Caenorhabditis elegans, Leishmania major]
Cofactors: pyridoxal 5'-phosphate [Drosophila melanogaster, Mus musculus, Homo sapiens, Rattus norvegicus, Dictyostelium discoideum, Caenorhabditis elegans, Leishmania major]
Inhibitors (-): 2-acetyl-4-tetrahydroxybutylimidazole [Caenorhabditis elegans, Drosophila melanogaster, Homo sapiens, Mus musculus, Rattus norvegicus]; bisulfite [Caenorhabditis elegans, Drosophila melanogaster, Homo sapiens, Mus musculus, Rattus norvegicus]; cyanide [Caenorhabditis elegans, Drosophila melanogaster, Homo sapiens, Mus musculus, Rattus norvegicus]; cysteine [Caenorhabditis elegans, Drosophila melanogaster, Homo sapiens, Mus musculus, Rattus norvegicus]; deoxypyridoxine (competitive inhibitor) [Caenorhabditis elegans, Drosophila melanogaster, Homo sapiens, Mus musculus, Rattus norvegicus]; FTY720 [Caenorhabditis elegans, Drosophila melanogaster, Homo sapiens, Mus musculus, Rattus norvegicus]; Semicarbazide [Caenorhabditis elegans, Drosophila melanogaster, Homo sapiens, Mus musculus, Rattus norvegicus]
Localisation: endoplasmic reticulum [Drosophila melanogaster, Mus musculus, Homo sapiens, Rattus norvegicus, Caenorhabditis elegans]; microsome [Drosophila melanogaster, Mus musculus, Homo sapiens, Rattus norvegicus, Caenorhabditis elegans]; mitochondrion [Drosophila melanogaster, Mus musculus, Homo sapiens, Rattus norvegicus, Caenorhabditis elegans]
Source tissue: brain [Mus musculus, Rattus norvegicus]; colon [Mus musculus, Rattus norvegicus]; gut [Drosophila melanogaster, Caenorhabditis elegans]; heart [Mus musculus, Rattus norvegicus]; liver [Mus musculus, Rattus norvegicus]; lymphocyte [Homo sapiens]; small intestine [Mus musculus, Rattus norvegicus]; thymus [Mus musculus, Homo sapiens, Rattus norvegicus]
Molecular weight: 63500 Da (SDS-PAGE) [Homo sapiens]
Names used: sphingosine-1-phosphate lyase [Drosophila melanogaster, Mus musculus, Homo sapiens, Rattus norvegicus, Dictyostelium discoideum, Caenorhabditis elegans, Leishmania major]; SPL [Drosophila melanogaster, Mus musculus, Homo sapiens, Rattus norvegicus, Dictyostelium discoideum, Caenorhabditis elegans, Leishmania major]

Mukhopadhyay, D.; Howell, K.S.; Riezman, H.; Capitani, G. Identifying key residues of sphinganine-1-phosphate lyase for function in vivo and in vitro (2008), J. Biol. Chem., 283, 20159-20169.
Organisms: Saccharomyces cerevisiae
Protein: DPL1 (Q05567)
Natural substrates and products: sphinganine 1-phosphate => phosphoethanolamine + palmitaldehyde
Localisation: endoplasmic reticulum membrane
Post-translational modification: glycoprotein
Variants: C344A (mutant constructed for structure-function analysis of Dpl1p to discover possible modes of regulation); C65L (mutant constructed for structure-function analysis of Dpl1p to discover possible modes of regulation); C65L/K67L (mutant constructed for structure-function analysis of Dpl1p to discover possible modes of regulation); C65L/K67L/S70L/N71L (mutant constructed for structure-function analysis of Dpl1p to discover possible modes of regulation); DELTA1-16 (mutant constructed for structure-function analysis of Dpl1p to discover possible modes of regulation); DELTA1-31 (mutant constructed for structure-function analysis of Dpl1p to discover possible modes of regulation); DELTA1-31/C65L/K67L/S70L/N71L (mutant constructed for structure-function analysis of Dpl1p to discover possible modes of regulation); DELTA1-54 (mutant constructed for structure-function analysis of Dpl1p to discover possible modes of regulation); DELTA1-57 (mutant constructed for structure-function analysis of Dpl1p to discover possible modes of regulation); DELTA1-81 (mutant constructed for structure-function analysis of Dpl1p to discover possible modes of regulation); H268A (mutant constructed for structure-function analysis of Dpl1p to discover possible modes of regulation); H340A (mutant constructed for structure-function analysis of Dpl1p to discover possible modes of regulation); K380A (mutant constructed for structure-function analysis of Dpl1p to discover possible modes of regulation); K386A (mutant constructed for structure-function analysis of Dpl1p to discover possible modes of regulation); K67L (mutant constructed for structure-function analysis of Dpl1p to discover possible modes of regulation); K67L/S70L (mutant constructed for structure-function analysis of Dpl1p to discover possible modes of regulation); N6A (mutant constructed for structure-function analysis of Dpl1p to discover possible modes of regulation); N71L (mutant constructed for structure-function analysis of Dpl1p to discover possible modes of regulation); S70L (mutant constructed for structure-function analysis of Dpl1p to discover possible modes of regulation); S70L/N71L (mutant constructed for structure-function analysis of Dpl1p to discover possible modes of regulation); Y554A (mutant constructed for structure-function analysis of Dpl1p to discover possible modes of regulation); Y554F (mutant constructed for structure-function analysis of Dpl1p to discover possible modes of regulation)
Subunits: oligomer
Temperature optimum: 30 °C (activity assay)
Cloning: the plasmids pRS415, pRS416 and pESC are used
Purification: FLAG-tagged purification is performed
Names used: Dpl1p; sphinganine-1-phosphate aldolase; sphinganine-1-phosphate lyase